MNXR196233: R08989

Reaction: 5-deoxystrigol = Strigolactone ABC-rings
Not balanced or not checked.
Compounds:
- 5-deoxystrigol (MNXM10301; chebi:81466), C19H22O5, charge 0, SMILES CC1=C[C@H](O/C=C2/C(=O)O[C@@H]3C4=C(CCCC4(C)C)C[C@H]23)OC1=O
- Strigolactone ABC-rings (MNXM1367200; seedM:cpd18019), C14H18O3, charge 0, SMILES CC1(C)CCCC2=C1[C@H]1OC(=O)C(C=O)[C@H]1C2

The same reaction in each source database:
- ModelSEED rxn15893 (R08989): Strigolactone ABC-rings = 5-Deoxystrigol
